nog1 (ZFIN:ZDB-GENE-991206-8)
Organism: Danio rerio
Type: Gene Ontology causal activity model

Annotated activities:
- nog1 acts causally upstream of or within dorsal/ventral pattern formation [PMID 10491267]
- nog1 acts causally upstream of or within negative regulation of BMP signaling pathway [PMID 10491267]
- nog1 has no recorded molecular function [GO_REF:0000015]
- nog1 acts causally upstream of or within negative regulation of endodermal cell fate specification [PMID 16672336]
Other statements:
- nog1 (located in Golgi apparatus) [PMID 24752827]
- nog1 (located in synapse) [PMID 24752827]